# micA

Organism: Escherichia coli K-12 MG1655
Source: RegulonDB 14.5
Location: 2814802-2814874, forward strand
Promoter sequences: the transcription start is the capital letter

Genes in order:
1. micA (b4442): small regulatory RNA MicA

Transcription units:
- micA, from promoter micAp (sigma24), start 0 from micA, sequence ctccggtaatttttttaaaaattttctgaactctttcttcccaggcgagtctgagtatatGaaagacgcgcatttgttatc. Strong evidence, PMID 11448770, 31540875, 17007876.
